MNXR205160: reaction in the MetaNetX namespace

Reaction: Fatty-Acid-Ld-Tg1-Pool (MNXM1563674) + glycerol (MNXM89612) = 1-Acylglycerol-Ld-Tg1-Pool (MNXM1563680) + H2O (WATER)
Not balanced or not checked.
Compounds:
- Fatty-Acid-Ld-Tg1-Pool (MNXM1563674; vmhM:HC02065), CHO2*, charge 0, SMILES [*]C(=O)O
- glycerol (MNXM89612; chebi:17754), C3H8O3, charge 0, SMILES OCC(O)CO
- 1-Acylglycerol-Ld-Tg1-Pool (MNXM1563680; vmhM:HC02071), C4H7O4*, charge 0, SMILES [*]C(=O)OCC(O)CO
- H2O (WATER; mnx:WATER), H2O, charge 0, SMILES [H]O[H]

The same reaction in each source database:
- VMH HMR_0679: Water + 1-Acylglycerol-Ld-Tg1-Pool => Glycerol + Fatty-Acid-Ld-Tg1-Pool
